Reaction: dihydrolipoylprotein:NAD+ oxidoreductase
KEGG reaction R03815

Equation:
Dihydrolipoylprotein + NAD+ <=> Lipoylprotein + NADH + H+

Compounds:
  NAD+ (C00003, C21H28N7O14P2)
  NADH (C00004, C21H29N7O14P2)
  H+ (C00080, H)
  Lipoylprotein (C02051, C8H14NOS2R)
  Dihydrolipoylprotein (C02972, C8H16NOS2R)

Substrate-product pairs:
  NAD+ / NADH (RC00001)
  Lipoylprotein / Dihydrolipoylprotein (RC00583)

Pathways:
  Glycine, serine and threonine metabolism (map00260)
  Lipoic acid metabolism (map00785)
  Metabolic pathways (map01100)
  Carbon metabolism (map01200)

Modules:
  Glycine cleavage system (M00621)

Enzymes:
  dihydrolipoyl dehydrogenase (EC 1.8.1.4)

Orthologs:
  dihydrolipoyl dehydrogenase (DLD, lpd, K00382): human DLD; budding yeast LPD1; Arabidopsis mtLPD1, LPD1, mtLPD2, AT4G16155; E. coli lpd

Comment:
  a part step of glycine cleavage system (see R01221, R03425+R04125+R03815)

Cross-references:
  RHEA: 15048
